Organism: Homo sapiens

Complexes listed under this subunit:
GET complex: GET1 x2, [this subunit] x2 [Compleat, PDB; PMID 16269340; PDB:8cqz, PDB:8cr1, PDB:8cr2]
GET complex: GET1 x2, [this subunit] x2, CAMLG x2 [ComplexPortal, PDB, hu.MAP3; PMID 24392163, 23041287, 32910895, 17382883, 14755292; PDB:6so5]

Subunit: GET3